Pathway figure: Model for roles of microRNAs during the reprogramming process
Paper: MicroRNA-mediated regulation of extracellular matrix formation modulates somatic cell reprogramming. Zhonghan Li, et al. RNA. 2014 Dec;20(12):1900-1915. PMC4238355, F7
Text mining of the figure suggests these Homo sapiens genes: BGN, DCN, TGFBR2

Caption: Model for roles of microRNAs during the reprogramming process. MicroRNAs induced by the four factors regulate intracellular and extracellular processes involved in cell fate decisions. Intracellularly, microRNAs target signaling pathways that are barriers for iPSC generation, such as TGFβ signaling, the p53–p21 pathway, and cell cycle control. Meanwhile, some microRNAs, such as miR-135b, regulate expression of ECM genes to establish a growth environment that promotes the fully reprogrammed state. Both groups of microRNAs work collaboratively following 4F transduction to reprogram MEFs to iPSCs.
